Automatic matches of the figure's words to Homo sapiens gene names (unchecked): PLA2G2F, PLA2G7, COX6B1, COX7A1, PLA2G12A, PLA2G5, PLA2G4A, COX8A, COX10, PLA2G2A, COX4I1, PLA2G2C, PLA2G3, COX11, COX7A2, COX7B, COX17, PLA2G1B, COX6A1, COX15, PLA2G4D, PLA2G2E, PLA2G12B, COX6A2, PLA2G2D, PLA2G6, COX6B2, PLA2G4C, COX8C, PLA2G10, COX5B, COX4I2, COX7B2, COX5A

Caption: Schematic representation of the regulation of skeletal muscle protein metabolism through the COX pathway.
Paper: Role of Redox Signaling and Inflammation in Skeletal Muscle Adaptations to Training. Maria Carmen Gomez-Cabrera, et al. Antioxidants (Basel). 2016 Dec;5(4):48. PMC5187546, Figure 2
Pathway figure: The regulation of skeletal muscle protein metabolism through the COX pathway
